Reaction: 1,2-Diacyl-sn-glycerol(16:1(9Z)/14:0) (MNXM1091519) + Phosphatidylethanolamine(22:6(4Z,7Z,10Z,13Z,16Z,19Z)/18:3(6Z,9Z,12Z)) (MNXM1093918) = 1-22:6(4Z,7Z,10Z,13Z,16Z,19Z)-2-lysophosphatidylethanolamine (MNXM1091658) + Triacylglycerol (16:1(9Z)/14:0/18:3(6Z,9Z,12Z)) (MNXM1094189)
Not balanced or not checked.
Compounds:
- 1,2-Diacyl-sn-glycerol(16:1(9Z)/14:0) (MNXM1091519; biggM:12dgr1619Z140)
- Phosphatidylethanolamine(22:6(4Z,7Z,10Z,13Z,16Z,19Z)/18:3(6Z,9Z,12Z)) (MNXM1093918; biggM:pe226n3183n6)
- 1-22:6(4Z,7Z,10Z,13Z,16Z,19Z)-2-lysophosphatidylethanolamine (MNXM1091658; biggM:1agpe226)
- Triacylglycerol (16:1(9Z)/14:0/18:3(6Z,9Z,12Z)) (MNXM1094189; biggM:tag1619Z140183n6)

The same reaction in each source database:
- BiGG: 1-22:6(4Z,7Z,10Z,13Z,16Z,19Z)-2-lysophosphatidylethanolamine + Triacylglycerol (16:1(9Z)/14:0/18:3(6Z,9Z,12Z)) = 1,2-Diacyl-sn-glycerol(16:1(9Z)/14:0) + Phosphatidylethanolamine(22:6(4Z,7Z,10Z,13Z,16Z,19Z)/18:3(6Z,9Z,12Z))

Names: Phospholipid: diacylglycerol acyltransferase (16:1(9Z)/14:0/18:3(6Z,9Z,12Z))

Source identifiers: BiGG PLDAGAT_HDE_MYRS_GLNA_PE_16_c
MetaNetX MNXR161418
